# Probable ribokinase (RBK1, YCR036W, UniProt P25332)

Organism: Saccharomyces cerevisiae S288C
EC: 2.7.1.15
Location: Cytoplasm. Nucleus
General function: Involved in phosphotransferase activity, alcohol group as acceptor
Specific function: ATP + D-ribose = ADP + D-ribose 5-phosphate

## Pathways
Pentose phosphate pathway (ec00030)

## Metabolites
Adenosine triphosphate; D-Ribose 5-phosphate; D-Ribose; alpha-D-ribose 5-phosphate; 2-deoxy-D-ribose; 2-deoxy-D-ribose 5-phosphate; hydron; ADP

## Gene Ontology
Function: catalytic activity; transferase activity; transferase activity, transferring phosphorus-containing groups; phosphotransferase activity, alcohol group as acceptor; ribokinase activity
Process: metabolic process; small molecule metabolic process; alcohol metabolic process; monosaccharide metabolic process; pentose metabolic process; D-ribose metabolic process

## References
PMID 1964349, PMID 1574125, PMID 14562095, PMID 14562106